Regulon: higA regulon
Species: Escherichia coli str. K-12 substr. MG1655
Database: Abasy Atlas
Regulator gene: b3082, antitoxin/DNA-binding transcriptional repressor HigA

Repressed targets (2):
- higA (b3082), antitoxin of the HigB-HigA toxin-antitoxin system: strong evidence
- higB (b3083), translation-dependent mRNA interferase, toxin of the HigB-HigA toxin-antitoxin system: strong evidence
